Actin related protein 2/3 complex subunits
Organism: Homo sapiens
Source: HGNC, mainclass

Members (9):
ACTR2, ACTR3, ARPC1A, ARPC1B, ARPC2, ARPC3, ARPC4, ARPC5, ARPC5L